Organism: Homo sapiens
Source: UniProt tissue, tissue

Members (2):
- RIPOR2, SLC22A11

Category: Cytotrophoblast